Organism: Homo sapiens

Regulation collected from pathway and interaction resources:
CREB1 (Cyclic AMP-responsive element-binding protein 1) activates [this gene product] [SPIKE; PMID 20864035]
Binding partners, no direction known: YWHAZ [HINT, IntAct, SPIKE; PMID 15161933, 33961781, 35271311]

Intercellular roles and location: ecm, intracellular, plasma membrane, tight junction

Target: SIPA1L3
Identifier: O60292
Protein name: Signal-induced proliferation-associated 1-like protein 3